Pathway figure: Analysis of DEGs related to energy metabolism, phytohormone synthesis, and signaling pathway
Paper: Morphophysiological and transcriptomic analyses during the development of microspores and megaspores in Orobanche coerulescens
. Kelin Cui, et al. Front Plant Sci. 2025;16(NA). PMC11978843, F6
Automatic matches of the figure's words to Homo sapiens gene names (unchecked): CAD, F2, F3, F5, MAX

Caption: Analysis of DEGs related to energy metabolism, phytohormone synthesis, and signaling pathway. (A) Starch and sucrose metabolism pathway; (B) auxin synthesis pathway; (C) zeatin synthesis pathway; (D) gibberellins synthesis pathway; (E) abscisic acid synthesis pathway; and (F) phytohormone signaling pathway. In the grid, the redder the color, the higher the gene expression level, while the greener the color, the lower the gene expression level
